prmt2 (ZFIN:ZDB-GENE-041104-1)
GO-CAM causal activity model. Organism: Danio rerio.

Annotated activities:
- prmt2 has S-adenosylmethionine-dependent methyltransferase activity [sequence similarity: PMID 15475159]
- prmt2 has identical protein binding; input prmt2 [physical interaction: PMID 27879050]